MNXR99063: reaction in the MetaNetX namespace

Reaction: Dihydrosirohydrochlorin + 2 L-glutamine + 2 ATP + Ni(2+) + 2 H2O = 2 ADP + Coenzyme F390 precursor 1 + 2 L-glutamate + 2 phosphate
Not balanced or not checked.
Compounds:
- Dihydrosirohydrochlorin (MNXM1372005; biggM:dscl), C42H41N4O16, charge -7, SMILES CC1(CC(=O)[O-])C2=CC3=C(CC(=O)[O-])C(CCC(=O)[O-])=C(CC4=C(CCC(=O)[O-])C(CC(=O)[O-])=C(C=C5[NH+]=C(C=C(N2)C1CCC(=O)[O-])C(C)(CC(=O)[O-])C5CCC(=O)[O-])N4)N3
- L-glutamine (MNXM37; chebi:58359), C5H10N2O3, charge 0, SMILES NC(=O)CC[C@H]([NH3+])C(=O)[O-]
- ATP (MNXM3; chebi:30616), C10H12N5O13P3, charge -4, SMILES NC1=NC=NC2=C1N=CN2[C@@H]1O[C@H](COP(=O)([O-])OP(=O)([O-])OP(=O)([O-])[O-])[C@@H](O)[C@H]1O
- Ni(2+) (MNXM731950; chebi:49786), Ni, charge 2, SMILES [Ni+2]
- H2O (WATER; mnx:WATER), H2O, charge 0, SMILES [H]O[H]
- ADP (MNXM40333; chebi:456216), C10H12N5O10P2, charge -3, SMILES NC1=NC=NC2=C1N=CN2[C@@H]1O[C@H](COP(=O)([O-])OP(=O)([O-])[O-])[C@@H](O)[C@H]1O
- Coenzyme F390 precursor 1 (MNXM7194; biggM:f430p1)
- L-glutamate (MNXM741173; chebi:29985), C5H8NO4, charge -1, SMILES [NH3+][C@@H](CCC(=O)[O-])C(=O)[O-]
- phosphate (MNXM9; chebi:43474), HO4P, charge -2, SMILES [H]OP(=O)([O-])[O-]

The same reaction in each source database:
- BiGG F430S1: 2 ADP C10H12N5O10P2 + 2 L-Glutamate + 5 H+ + 2 Phosphate + Coenzyme F390 precursor 1 = 2 ATP C10H12N5O13P3 + Dihydrosirohydrochlorin + 2 L-Glutamine + 2 H2O H2O + Nickel
